Coenzyme A biosynthesis in Desulfovibrio desulfuricans (strain ATCC 27774 / DSM 6949 / MB)

Class: Cofactor biosynthesis

Sub-pathway: CoA from (R)-pantothenate
Step 1 of 5: Type III pantothenate kinase, gene coaX (Ddes_2217), UniProt B8J468, EC 2.7.1.33
  (R)-pantothenate + ATP = (R)-4'-phosphopantothenate + ADP + H(+) [RHEA:16373]
  Cofactors: NH4(+), K(+)
  Location: Cytoplasm
  Function: Catalyzes the phosphorylation of pantothenate (Pan), the first step in CoA biosynthesis.
  Evidence for the pathway: by sequence model
